RYK: innate immunity interactions
Curated in InnateDB. Organism: Homo sapiens.

RYK interacts with ELAVL1 (physical association; RYK rna). anti bait coimmunoprecipitation, epithelial cell, cervical cancer cell line, PMID 19322201